EC 1.1.1.88: hydroxymethylglutaryl-CoA reductase

Other names: 3-hydroxy-3-methylglutaryl coenzyme A reductase; beta-hydroxy-beta-methylglutaryl CoA-reductase; beta-hydroxy-beta-methylglutaryl coenzyme A reductase; HMG-CoA reductase; hydroxymethylglutaryl coenzyme A reductase
Class: Oxidoreductases (EC 1.-.-.-) > Acting on the CH-OH group of donors (EC 1.1.-.-) > With NAD(+) or NADP(+) as acceptor (EC 1.1.1.-)
Reaction catalysed:
- (R)-mevalonate + 2 NAD(+) + CoA = (3S)-3-hydroxy-3-methylglutaryl-CoA + 2 NADH + 2 H(+)
Rhea reactions: (R)-mevalonate + 2 NAD(+) + CoA = (3S)-3-hydroxy-3-methylglutaryl-CoA + 2 NADH + 2 H(+) (RHEA:14833)
Pathways recorded on its proteins:
- Metabolic intermediate metabolism; (R)-mevalonate degradation; (S)-3-hydroxy-3-methylglutaryl-CoA from (R)-mevalonate (2)

Swiss-Prot proteins (2 in 2 organisms):
- Borreliella burgdorferi (strain ATCC 35210 / DSM 4680 / CIP 102532 / B31) (Borrelia burgdorferi): BB_0685 (O51628)
- Pseudomonas mevalonii: mvaA (P13702)
